Reaction: hordenine + O2 = N,N-dimethyldopaminequinone + H2O
Mass and charge balanced.
Compounds:
- hordenine (MNXM11832; chebi:231770), C10H16NO, charge 1, SMILES C[NH+](C)CCC1=CC=C(O)C=C1
- O2 (MNXM735438; chebi:15379), O2, charge 0, SMILES O=O
- N,N-dimethyldopaminequinone (MNXM163443; biggM:CE6316), C10H14NO2, charge 1, SMILES C[NH+](C)CCC1=CC(=O)C(=O)C=C1
- H2O (WATER; mnx:WATER), H2O, charge 0, SMILES [H]O[H]

The same reaction in each source database:
- BiGG: H2O H2O + N,N-dimethyldopaminequinone = O2 O2 + Hordenine
- BiGG: H2O H2O + N,N-dimethyldopaminequinone = Hordenine + O2 O2
- VMH: O2 + Hordenine => Water + N,N-dimethyldopaminequinone

Names: RE3233

Source identifiers: BiGG RE3233C, BiGG RE3233G, BiGG RE3233L, VMH RE3233C, VMH RE3233G, VMH RE3233L
MetaNetX MNXR103839
